EC 3.4.24.B10: ADAM12 endopeptidase (BRENDA) (part 3 of 3)
Reaction: proteolysis of proteins

pH optimum:
- 7 (assay at); Homo sapiens [Loechel 2001]
- 7.4 (alpha2-macroglobulin complexing assay at); Homo sapiens [Loechel 1998]
- 7.4 (assay at); Homo sapiens [Loechel 1999, Shi 2000]
- 7.5-8.5; Homo sapiens [Loechel 2000]

pH range:
- 6.5-8.5 (enzyme is active at neutral and alkaline pH, but inactive below pH 6.5); Homo sapiens [Loechel 2000]

Temperature optimum:
- 37 °C (alpha2-macroglobulin complexing assay at); Homo sapiens [Loechel 1998]
- 37 °C (assay at); Homo sapiens [Loechel 2000, Loechel 2001, Loechel 1999, Shi 2000, Mori 2003]
- 37 °C (cell interaction assay at); Homo sapiens [Eto 2000]

pI:
- 8.4 (complete isoform, calculated from sequence of cDNA); Gallus gallus [Lin 2010]
- 9.2 (truncated isoform, calculated from sequence of cDNA); Gallus gallus [Lin 2010]

Stability:
- ADAM-12 concentration is not changed following three repeated -20°C to room temperature freeze-thaw cycles, in serum at 30°C a 10% change in concentration is observed after 14.8 hours. In serum at room temperature a 10% change in concentration is observed after 19.9 hours. In serum at refrigerator temperature a 10% change in concentration is observed after 51.0 hours. In whole blood at 30°C 64.0% is observed after 3 days. In whole blood at room temperature 81.5% is observed after 3 days. In whole blood at refrigerator temperature 96.6% is observed after 3 days.; Homo sapiens [Cowans 2010]

Cloning:
- expressed in 293-VnR cell (derived from HEK-293 cell); Homo sapiens [Stautz 2010]
- expressed in COS-7 cells; Homo sapiens [Roy 2004]
- expressed in COS-7 cells, CHO-K1 cells, NHI-3T3 cells, and MCF-7 cells; Mus musculus [Dyczynska 2008]
- expressed in Drosophila S2 cells and Escherichia coli; Mus musculus [Yi 2005]
- expressed in embryonic kidney cell line; Homo sapiens [Wewer 2006]
- expressed in HEK-293 cell; Homo sapiens [Kveiborg 2010]
- expressed in HEK-293T cells, hepatic stellate cells, rhabdomyosarcoma cells, C2C12 cells, COS7 cells, and MvLu1 cells; Homo sapiens [Atfi 2007]
- expressed in MCF-7 cells; Homo sapiens [Albrechtsen 2019]
- expression as GFP-pleckstrin homology domain fusion protein in C2C12 cells, targeted to the plasma membrane by a myristoylation motif; Mus musculus [Kang 2001]
- expression as soluble GST-fusion protein in Escherichia coli, and expression of an enzyme fragment, comprising amino acid residues 743-903 of the cytoplasmic domain, as GFP-fusion protein in C2C12 cells; Mus musculus [Cao 2001]
- expression in a yeast two-hybrid system as GT-tagged enzyme; Homo sapiens [Mori 2003]
- expression in CHO cells; Homo sapiens [Eto 2000]
- expression of the enzymes cytoplasmic tail including or missing the alpha-actinin-2-binding site, tagged with a myristolation motif in C2C12 myoblast cells, in vitro transcription and translation of the enzyme, expression of the enzymes cytoplasmic tail including or missing the alpha-actinin-2-binding site as GST-fusion proteins in Escherichia coli XL-1 Blue; Mus musculus [Galliano 2000]
- expression of the soluble enzyme form ADAM 12-S in COS cells; Homo sapiens [Loechel 2001]
- expression of the soluble enzyme in COS-1 cells and in 293-EBNA cell line, coexpression of soluble enzyme and insulin-like growth factor-binding protein-3 in a Saccharomyces cerevisiae two hybrid expression system; Homo sapiens [Shi 2000]
- expression of the soluble secreted enzyme form ADAM 12-S in cell line 293-EBNA; Homo sapiens [Loechel 2000]
- overexpression in C2C12 cells, leading to upregulation of retinoblastoma-related proteins p130, cell cycle inhibitor protein p27, and the differentiation markers myogenin and integrin alpha7A isoform, all resulting in cell cycle arrest; Mus musculus [Cao 2003]
- transient expression in COS-7 cells of an enzyme mutant where the signal peptide, prodomain and metalloprotease domain are exchanged for an Ig kappa-chain leader sequence, secretion to the medium; Homo sapiens [Loechel 1998]
- transient expression in COS-7 cells of the enzyme mutants, secretion to the medium; Homo sapiens [Loechel 1999]

Purification:
- affinity chromatography and dialysis against NaHCO3; Mus musculus [Yi 2005]
- anion exchange column chromatography and concanavalin A column chromatography; Homo sapiens [Kotzsch 2014]
- DC-6xHis column affinity chromatography; Homo sapiens [Zhao 2004]
- gelatin-Sepharose chromatography, cation exchange chromatography, and concanavalin A- or heparin-Sepharose affinity chromatography; Homo sapiens [Wewer 2006]
- gelatin-Sepharose, cation-exchange and concanavalin A affinity chromatography; Homo sapiens [Thodeti 2005a]
- partial, soluble recombinant protein from 293-EBNA cell and COS-1 cell medium; Homo sapiens [Shi 2000]
- Q-Sepharose anion exchange and gelatin-Sepharose affinity chromatography; Homo sapiens [Roy 2004]
- recombinant from COS cells; Homo sapiens [Loechel 2001]
- recombinant protein from cell line 293-EBNA; Homo sapiens [Loechel 2000]
- streptavidin-Sepharose chromatography and concanavalin A-Sepharose chromatography; Mus musculus [Dyczynska 2008]

Application:
- medicine (ADAM12 represents a potential therapeutic target in breast cancer); Homo sapiens [Roy 2011]
- medicine (implication in Alzheimer's disease, arthritis, and cancer); Homo sapiens [Roy 2004]
- medicine (the enzyme is a predictor of chemoresistance in estrogen receptor-negative tumors); Homo sapiens [Duhachek-Muggy 2017]
- medicine (tumor development and progression); Mus musculus [Peduto 2006]
- medicine (tumor progression); Homo sapiens [Thodeti 2005a]
- medicine (tumor progression, cell apoptosis); Mus musculus [Kveiborg 2005]

Names used:
- a disintegrin and metalloprotease 12; Homo sapiens, Mus musculus [Mori 2003, Mino 2009, Albrechtsen 2019, Duhachek-Muggy 2017, Cui 2015]
- a disintegrin and metalloprotease with thrombospondin motifs 12; Homo sapiens [Wei 2014]
- a disintegrin and metalloprotease-12; Mus musculus, Homo sapiens [Cao 2001, Loechel 2001, Shi 2000, Eto 2000, Kang 2001, Cao 2003, Cowans 2010]
- a disintegrin and metalloproteinase 12; Homo sapiens [Atfi 2007]
- a disintegrin and metalloproteinase domain 12; Homo sapiens, Mus musculus [Loechel 1998, Loechel 1999, Galliano 2000, McCulloch 2000]
- a disintegrin and metalloproteinase12; Mus musculus [Baertling 2010]
- ADAM 12; Mus musculus, Homo sapiens [Cao 2001, Galliano 2000, Shi 2000, Eto 2000, Kang 2001, Oh 2009]
- ADAM 12 (a disintegrin and metalloprotease 12); Homo sapiens [Roy 2004]
- ADAM 12-S; Homo sapiens [Loechel 2001]
- ADAM-12; Homo sapiens [Okada 2008]
- ADAM-12 (two alternatively spliced forms ADAM-12-S and ADAM-12-L); Homo sapiens [Cowans 2010]
- ADAM-12m (prototype membrane-anchored ADAM-12); Homo sapiens [Okada 2008]
- ADAM-PCD (encodes the pro domain, catalytic domain, and disintegrin domain); Homo sapiens [Jacobsen 2008]
- ADAM12; Homo sapiens, Mus musculus [Loechel 2000, Loechel 1998, Loechel 1999, Galliano 2000, Mori 2003, Cao 2003, McCulloch 2000, Kodama 2004, Oh 2004, Kveiborg 2005, Masaki 2005, Zhao 2004, Thodeti 2005a, Yi 2005, Wewer 2006, Lafuste 2005, Malinin 2005, Jorgensen 2007, Jacobsen 2008, Froehlich 2006, Kveiborg 2008, Dyczynska 2008, Atfi 2007, Kveiborg 2010, Baertling 2010]
- ADAM12; further papers [Zhang 2009, Mino 2009, Kerna 2009, Kotzsch 2014, Aghababaei 2015, Leyme 2012, Ieguchi 2014, Stautz 2012, Zhou 2013, Albrechtsen 2019, Duhachek-Muggy 2017, Cui 2015]
- ADAM12 (a disintegrin and metalloprotease); Homo sapiens [Thodeti 2005b]
- ADAM12 (a disintegrin and metalloprotease 12); Mus musculus, Homo sapiens, Rattus norvegicus [Kveiborg 2006, Bernstein 2004, Peduto 2006]
- ADAM12 (a disintegrin and metalloproteinase); Homo sapiens [Carl-McGrath 2005]
- ADAM12 (complete isoform); Gallus gallus [Lin 2010]
- ADAM12-L (long transmembrane form); Homo sapiens [Stautz 2010]
- ADAM12-L (splice variant, transmembrane protein); Mus musculus, Homo sapiens [Kveiborg 2008]
- ADAM12-L (transmembrane form of ADAM); Homo sapiens [Wewer 2006]
- ADAM12-L (transmembrane isoform); Homo sapiens [Roy 2011]
- ADAM12-L (transmembrane type splice variant); Homo sapiens [Mino 2009]
- ADAM12-L transmebrane splice variant, full-length protein; Homo sapiens [Kveiborg 2010]
- ADAM12-PC (consists of the pro domain and catalytic domain); Homo sapiens [Jacobsen 2008]
- ADAM12-S; Mus musculus [Kveiborg 2006]
- ADAM12-S (a secreted splice variant); Homo sapiens [Jacobsen 2008]
- ADAM12-S (full-length secreted form of ADAM); Homo sapiens [Thodeti 2005b]
- ADAM12-S (secreted isoform); Homo sapiens [Roy 2011]
- ADAM12-S (secreted type splice variant); Homo sapiens [Mino 2009]
- ADAM12-S (soluble form of ADAM); Homo sapiens [Wewer 2006]
- ADAM12-S (splice variant, soluble protein); Mus musculus, Homo sapiens [Kveiborg 2008]
- ADAM12-S (truncated isoform); Gallus gallus [Lin 2010]
- ADAM12-S secreted splice variant; Homo sapiens [Kveiborg 2010]
- ADAM12/meltrin alpha; Homo sapiens [Mori 2003]
- ADAM12L (isoform); Homo sapiens [Leyme 2012]
- ADAMTS-12; Homo sapiens [Beristain 2011, Wei 2014]
- ADMA12L (long isoform); Mus musculus [Ieguchi 2014]
- basigin sheddase; Homo sapiens [Albrechtsen 2019]
- disintegrin and metalloprotease 12; Homo sapiens [Leyme 2012]
- full-length ADAM 12-S; Homo sapiens [Roy 2004]
- M12.212 (Merops-ID); Homo sapiens, Mus musculus [Loechel 2000, Cao 2001, Loechel 2001, Loechel 1998, Loechel 1999, Galliano 2000, Shi 2000, Eto 2000, Kang 2001, Mori 2003, Cao 2003, McCulloch 2000]
- meltrin alpha; Homo sapiens, Mus musculus [Loechel 1998, Loechel 1999, Galliano 2000, Shi 2000, Mori 2003, Masaki 2005, Kveiborg 2006, Jorgensen 2007, Okada 2008, Kveiborg 2008, Dyczynska 2008, Atfi 2007]
- meltrin-alpha; Homo sapiens, Rattus norvegicus [Bernstein 2004]
- metalloprotease-disintegrin ADAM 12; Mus musculus [Cao 2001]
- metalloprotease-disintegrin ADAM12; Mus musculus [Cao 2003]

References:
[Loechel 2000] Loechel, F.; Fox, J.W.; Murphy, G.; Albrechtsen, R.; Wewer, U.M. ADAM 12-S cleaves IGFBP-3 and IGFBP-5 and is inhibited by TIMP-3 (2000), Biochem. Biophys. Res. Commun., 278, 511-515.
[Cao 2001] Cao, Y.; Kang, Q.; Zolkiewska, A. Metalloprotease-disintegrin ADAM 12 interacts with alpha-actinin-1 (2001), Biochem. J., 357, 353-361.
[Loechel 2001] Loechel, F.; Wewer, U.M. Activation of ADAM 12 protease by copper (2001), FEBS Lett., 506, 65-68.
[Loechel 1998] Loechel, F.; Gilpin, B.J.; Engvall, E.; Albrechtsen, R.; Wewer, U.M. Human ADAM 12 (meltrin alpha) is an active metalloprotease (1998), J. Biol. Chem., 273, 16993-16997.
[Loechel 1999] Loechel, F.; Overgaard, M.T.; Oxvig, C.; Albrechtsen, R.; Wewer, U.M. Regulation of human ADAM 12 protease by the prodomain. Evidence for a functional cysteine switch (1999), J. Biol. Chem., 274, 13427-13433.
[Galliano 2000] Galliano, M.F.; Huet, C.; Frygelius, J.; Polgren, A.; Wewer, U.M.; Engvall, E. Binding of ADAM12, a marker of skeletal muscle regeneration, to the muscle-specific actin-binding protein, alpha-actinin-2, is required for myoblast fusion (2000), J. Biol. Chem., 275, 13933-13939.
[Shi 2000] Shi, Z.; Xu, W.; Loechel, F.; Wewer, U.M.; Murphy, L.J. ADAM 12, a disintegrin metalloprotease, interacts with insulin-like growth factor-binding protein-3 (2000), J. Biol. Chem., 275, 18574-18580.
[Eto 2000] Eto, K.; Puzon-McLaughlin, W.; Sheppard, D.; Sehara-Fujisawa, A.; Zhang, X.P.; Takada, Y. RGD-independent binding of integrin alpha9beta1 to the ADAM-12 and -15 disintegrin domains mediates cell-cell interaction (2000), J. Biol. Chem., 275, 34922-34930.
[Kang 2001] Kang, Q.; Cao, Y.; Zolkiewska, A. Direct interaction between the cytoplasmic tail of ADAM 12 and the Src homology 3 domain of p85alpha activates phosphatidylinositol 3-kinase in C2C12 cells (2001), J. Biol. Chem., 276, 24466-24472.
[Mori 2003] Mori, S.; Tanaka, M.; Nanba, D.; Nishiwaki, E.; Ishiguro, H.; Higashiyama, S.; Matsuura, N. PACSIN3 binds ADAM12/meltrin alpha and up-regulates ectodomain shedding of heparin-binding epidermal growth factor-like growth factor (2003), J. Biol. Chem., 278, 46029-46034.
[Cao 2003] Cao, Y.; Zhao, Z.; Gruszczynska-Biegala, J.; Zolkiewska, A. Role of metalloprotease disintegrin ADAM12 in determination of quiescent reserve cells during myogenic differentiation in vitro (2003), Mol. Cell. Biol., 23, 6725-6738.
[McCulloch 2000] McCulloch, D.R.; Harvey, M.; Herington, A.C. The expression of the ADAMs proteases in prostate cancer cell lines and their regulation by dihydrotestosterone (2000), Mol. Cell. Endocrinol., 167, 11-21.
[Kodama 2004] Kodama, T.; Ikeda, E.; Okada, A.; Ohtsuka, T.; Shimoda, M.; Shiomi, T.; Yoshida, K.; Nakada, M.; Ohuchi, E.; Okada, Y. ADAM12 is selectively overexpressed in human glioblastomas and is associated with glioblastoma cell proliferation and shedding of heparin-binding epidermal growth factor (2004), Am. J. Pathol., 165, 1743-1753.
[Oh 2004] Oh, M.; Im, I.; Lee, Y.J.; Kim, Y.H.; Yoon, J.H.; Park, H.G.; Higashiyama, S.; Kim, Y.C.; Park, W.J. Structure-based virtual screening and biological evaluation of potent and selective ADAM12 inhibitors (2004), Bioorg. Med. Chem. Lett., 14, 6071-6074.
[Kveiborg 2005] Kveiborg, M.; Froehlich, C.; Albrechtsen, R.; Tischler, V.; Dietrich, N.; Holck, P.; Kronqvist, P.; Rank, F.; Mercurio, A.M.; Wewer, U.M. A role for ADAM12 in breast tumor progression and stromal cell apoptosis (2005), Cancer Res., 65, 4754-4761.
[Masaki 2005] Masaki, M.; Kurisaki, T.; Shirakawa, K.; Sehara-Fujisawa, A. Role of meltrin {alpha} (ADAM12) in obesity induced by high-fat diet (2005), Endocrinology, 146, 1752-1763.
[Zhao 2004] Zhao, Z.; Gruszczynska-Biegala, J.; Cheuvront, T.; Yi, H.; von der Mark, H.; von der Mark, K.; Kaufman, S.J.; Zolkiewska, A. Interaction of the disintegrin and cysteine-rich domains of ADAM12 with integrin alpha7beta1 (2004), Exp. Cell Res., 298, 28-37.
[Thodeti 2005a] Thodeti, C.K.; Froehlich, C.; Nielsen, C.K.; Holck, P.; Sundberg, C.; Kveiborg, M.; Mahalingam, Y.; Albrechtsen, R.; Couchman, J.R.; Wewer, U.M. Hierarchy of ADAM12 binding to integrins in tumor cells (2005), Exp. Cell Res., 309, 438-450.
[Thodeti 2005b] Thodeti, C.K.; Froehlich, C.; Nielsen, C.K.; Takada, Y.; Faessler, R.; Albrechtsen, R.; Wewer, U.M. ADAM12-mediated focal adhesion formation is differently regulated by beta1 and beta3 integrins (2005), FEBS Lett., 579, 5589-5595.
[Carl-McGrath 2005] Carl-McGrath, S.; Lendeckel, U.; Ebert, M.; Roessner, A.; Roecken, C. The disintegrin-metalloproteinases ADAM9, ADAM12, and ADAM15 are upregulated in gastric cancer (2005), Int. J. Oncol., 26, 17-24.
[Roy 2004] Roy, R.; Wewer, U.M.; Zurakowski, D.; Pories, S.E.; Moses, M.A. ADAM 12 cleaves extracellular matrix proteins and correlates with cancer status and stage (2004), J. Biol. Chem., 279, 51323-51330.
[Yi 2005] Yi, H.; Gruszczynska-Biegala, J.; Wood, D.; Zhao, Z.; Zolkiewska, A. Cooperation of the metalloprotease, disintegrin, and cysteine-rich domains of ADAM12 during inhibition of myogenic differentiation (2005), J. Biol. Chem., 280, 23475-23483.
[Wewer 2006] Wewer, U.M.; Moergelin, M.; Holck, P.; Jacobsen, J.; Lydolph, M.C.; Johnsen, A.H.; Kveiborg, M.; Albrechtsen, R. ADAM12 is a four-leafed clover: the excised prodomain remains bound to the mature enzyme (2006), J. Biol. Chem., 281, 9418-9422.
[Kveiborg 2006] Kveiborg, M.; Albrechtsen, R.; Rudkjaer, L.; Wen, G.; Damgaard-Pedersen, K.; Wewer, U.M. ADAM12-S stimulates bone growth in transgenic mice by modulating chondrocyte proliferation and maturation (2006), J. Bone Miner. Res., 21, 1288-1296.
[Bernstein 2004] Bernstein, H.G.; Keilhoff, G.; Bukowska, A.; Ziegeler, A.; Funke, S.; Dobrowolny, H.; Kanakis, D.; Bogerts, B.; Lendeckel, U. ADAM (a disintegrin and metalloprotease) 12 is expressed in rat and human brain and localized to oligodendrocytes (2004), J. Neurosci. Res., 75, 353-360.
[Lafuste 2005] Lafuste, P.; Sonnet, C.; Chazaud, B.; Dreyfus, P.A.; Gherardi, R.K.; Wewer, U.M.; Authier, F.J. ADAM12 and alpha9beta1 integrin are instrumental in human myogenic cell differentiation (2005), Mol. Biol. Cell, 16, 861-870.
[Peduto 2006] Peduto, L.; Reuter, V.E.; Sehara-Fujisawa, A.; Shaffer, D.R.; Scher, H.I.; Blobel, C.P. ADAM12 is highly expressed in carcinoma-associated stroma and is required for mouse prostate tumor progression (2006), Oncogene, 25, 5462-5466.
[Malinin 2005] Malinin, N.L.; Wright, S.; Seubert, P.; Schenk, D.; Griswold-Prenner, I. Amyloid-beta neurotoxicity is mediated by FISH adapter protein and ADAM12 metalloprotease activity (2005), Proc. Natl. Acad. Sci. USA, 102, 3058-3063.
[Jorgensen 2007] Jorgensen, L.H.; Jensen, C.H.; Wewer, U.M.; Schroder, H.D. Transgenic overexpression of ADAM12 suppresses muscle regeneration and aggravates dystrophy in aged mdx mice (2007), Am. J. Pathol., 171, 1599-1607.
[Okada 2008] Okada, A.; Mochizuki, S.; Yatabe, T.; Kimura, T.; Shiomi, T.; Fujita, Y.; Matsumoto, H.; Sehara-Fujisawa, A.; Iwamoto, Y.; Okada, Y. ADAM-12 (meltrin alpha) is involved in chondrocyte proliferation via cleavage of insulin-like growth factor binding protein 5 in osteoarthritic cartilage (2008), Arthritis Rheum., 58, 778-789.
[Jacobsen 2008] Jacobsen, J.; Visse, R.; Sorensen, H.P.; Enghild, J.J.; Brew, K.; Wewer, U.M.; Nagase, H. Catalytic properties of ADAM12 and its domain deletion mutants (2008), Biochemistry, 47, 537-547.
[Froehlich 2006] Froehlich, C.; Albrechtsen, R.; Dyrskjot, L.; Rudkjaer, L.; Orntoft, T.F.; Wewer, U.M. Molecular profiling of ADAM12 in human bladder cancer (2006), Clin. Cancer Res., 12, 7359-7368.
[Kveiborg 2008] Kveiborg, M.; Albrechtsen, R.; Couchman, J.R.; Wewer, U.M. Cellular roles of ADAM12 in health and disease (2008), Int. J. Biochem. Cell Biol., 40, 1685-1702.
[Dyczynska 2008] Dyczynska, E.; Syta, E.; Sun, D.; Zolkiewska, A. Breast cancer-associated mutations in metalloprotease disintegrin ADAM12 interfere with the intracellular trafficking and processing of the protein (2008), Int. J. Cancer, 122, 2634-2640.
[Atfi 2007] Atfi, A.; Dumont, E.; Colland, F.; Bonnier, D.; Lhelgoualch, A.; Prunier, C.; Ferrand, N.; Clement, B.; Wewer, U.M.; Theret, N. The disintegrin and metalloproteinase ADAM12 contributes to TGF-beta signaling through interaction with the type II receptor (2007), J. Cell Biol., 178, 201-208.
[Kveiborg 2010] Kveiborg, M.; Jacobsen, J.; Lee, M.H.; Nagase, H.; Wewer, U.M.; Murphy, G. Selective inhibition of ADAM12 catalytic activity through engineering of tissue inhibitor of metalloproteinase 2 (TIMP-2) (2010), Biochem. J., 430, 79-86.
[Baertling 2010] Baertling, F.; Kokozidou, M.; Pufe, T.; Clarner, T.; Windoffer, R.; Wruck, C.J.; Brandenburg, L.O.; Beyer, C.; Kipp, M. ADAM12 is expressed by astrocytes during experimental demyelination (2010), Brain Res., 1326, 1-14.
[Zhang 2009] Zhang, L.; Guo, W.; Chen, Q.; Fan, X.; Zhang, Y.; Duan, E. Adam12 plays a role during uterine decidualization in mice (2009), Cell Tissue Res., 338, 413-421.
[Oh 2009] Oh, S.T.; Cho, B.K.; Schramme, A.; Gutwein, P.; Tilgen, W.; Reichrath, J. Hair-cycle dependent differential expression of ADAM 10 and ADAM 12: An immunohistochemical analysis in human hair follicles in situ (2009), Dermato-endocrinology, 1, 46-53.
[Stautz 2010] Stautz, D.; Sanjay, A.; Hansen, M.T.; Albrechtsen, R.; Wewer, U.M.; Kveiborg, M. ADAM12 localizes with c-Src to actin-rich structures at the cell periphery and regulates Src kinase activity (2010), Exp. Cell Res., 316, 55-67.
[Mino 2009] Mino, N.; Miyahara, R.; Nakayama, E.; Takahashi, T.; Takahashi, A.; Iwakiri, S.; Sonobe, M.; Okubo, K.; Hirata, T.; Sehara, A.; Date, H. A disintegrin and metalloprotease 12 (ADAM12) is a prognostic factor in resected pathological stage I lung adenocarcinoma (2009), J. Surg. Oncol., 100, 267-272.
[Kerna 2009] Kerna, I.; Kisand, K.; Tamm, A.E.; Lintrop, M.; Veske, K.; Tamm, A.O. Missense single nucleotide polymorphism of the ADAM12 gene is associated with radiographic knee osteoarthritis in middle-aged Estonian cohort (2009), Osteoarthritis Cartilage, 17, 1093-1098.
[Cowans 2010] Cowans, N.J.; Stamatopoulou, A.; Jaakohuhta, S.; Spencer, K. ADAM-12 stability in first trimester maternal serum (2010), Prenat. Diagn., 30, 555-560.
[Lin 2010] Lin, J.; Luo, J.; Redies, C. Molecular characterization and expression analysis of ADAM12 during chicken embryonic development (2010), Dev. Growth Differ., 52, 757-769.
[Roy 2011] Roy, R.; Rodig, S.; Bielenberg, D.; Zurakowski, D.; Moses, M.A. ADAM12 transmembrane and secreted isoforms promote breast tumor growth: a distinct role for ADAM12-S protein in tumor metastasis (2011), J. Biol. Chem., 286, 20758-20768.
[Beristain 2011] Beristain, A.; Zhu, H.; Leung, P. Regulated expression of ADAMTS-12 in human trophoblastic cells: A role for ADAMTS-12 in epithelial cell invasion? (2011), PLoS ONE, 6, e18473.
[Kotzsch 2014] Kotzsch, A.; Skovgaard, T.; Buus, U.; Andersen, S.; Devkota, K.; Berthelsen, J. A substrate-optimized electrophoretic mobility shift assay for ADAM12 (2014), Anal. Biochem., 452, 34-42.
[Aghababaei 2015] Aghababaei, M.; Hogg, K.; Perdu, S.; Robinson, W.P.; Beristain, A.G. ADAM12-directed ectodomain shedding of E-cadherin potentiates trophoblast fusion (2015), Cell Death Differ., 22, 1970-1984.
[Wei 2014] Wei, J.; Richbourgh, B.; Jia, T.; Liu, C. ADAMTS-12: a multifaced metalloproteinase in arthritis and inflammation (2014), Mediators Inflamm., 2014, 649718.
[Leyme 2012] Leyme, A.; Bourd-Boittin, K.; Bonnier, D.; Falconer, A.; Arlot-Bonnemains, Y.; Theret, N. Identification of ILK as a new partner of the ADAM12 disintegrin and metalloprotease in cell adhesion and survival (2012), Mol. Biol. Cell, 23, 3461-3472.
[Ieguchi 2014] Ieguchi, K.; Tomita, T.; Omori, T.; Komatsu, A.; Deguchi, A.; Masuda, J.; Duffy, S.L.; Coulthard, M.G.; Boyd, A.; Maru, Y. ADAM12-cleaved ephrin-A1 contributes to lung metastasis (2014), Oncogene, 33, 2179-2190.
[Stautz 2012] Stautz, D.; Wewer, U.M.; Kveiborg, M. Functional analysis of a breast cancer-associated mutation in the intracellular domain of the metalloprotease ADAM12 (2012), PLoS ONE, 7, e37628.
[Zhou 2013] Zhou, A.X.; El Hed, A.; Mercer, F.; Kozhaya, L.; Unutmaz, D. The metalloprotease ADAM12 regulates the effector function of human Th17 cells (2013), PLoS ONE, 8, e81146.
[Albrechtsen 2019] Albrechtsen, R.; Wewer Albrechtsen, N.J.; Gnosa, S.; Schwarz, J.; Dyrskjot, L.; Kveiborg, M. Identification of ADAM12 as a novel basigin sheddase (2019), Int. J. Mol. Sci., 20, E1957 .
[Duhachek-Muggy 2017] Duhachek-Muggy, S.; Qi, Y.; Wise, R.; Alyahya, L.; Li, H.; Hodge, J.; Zolkiewska, A. Metalloprotease-disintegrin ADAM12 actively promotes the stem cell-like phenotype in claudin-low breast cancer (2017), Mol. Cancer, 16, 32 .
[Cui 2015] Cui, D.; Arima, M.; Takubo, K.; Kimura, T.; Horiuchi, K.; Minagawa, T.; Matsuda, S.; Ikeda, E. ADAM12 and ADAM17 are essential molecules for hypoxia-induced impairment of neural vascular barrier function (2015), Sci. Rep., 5, 12796 .